Reaction: Nucleoside + phosphate = Nucleotide + H2O
Not balanced or not checked.

The same reaction in each source database:
- ModelSEED: H2O + Nucleotide = Phosphate + Nucleoside

Names: Nucleotide phosphohydrolase; R01572
EC numbers: 3.1.3.31 (Deleted entry)
Source identifiers: ModelSEED rxn06018
MetaNetX MNXR147368
